Caption: Caffeine biosynthetic pathway in coffee plants. Solid arrows indicate major routes, and broken arrows indicate minor or predicted routes. The first (1), third (3), and fourth (4) steps are N-methylation, and the second (2) step is Rib removal. 7 mXMP, 7-methylxanthosine 5′-monophosphate; XR, xanthosine; 7 mXR, 7-methylxanthosine; 7 mX, 7-methylxanthine; Tb, theobromine; Cf, caffeine.
Paper: Molecular Cloning and Functional Characterization of Three Distinct N-Methyltransferases Involved in the Caffeine Biosynthetic Pathway in Coffee Plants. Hirotaka Uefuji, et al. Plant Physiol. 2003 May;132(1):372-380. PMC166982, F1
Pathway figure: Caffeine biosynthetic pathway in coffee plants
